MNXR124099: Watasenia-luciferin 2-monooxygenase

Reaction: diphosphate (MNXM11) + CO2 (MNXM13) + oxidized Watasenia luciferin (MNXM3682) + hnu (MNXM517) + AMP (MNXM728294) = ATP (MNXM3) + Watasenia luciferin (MNXM4131) + O2 (MNXM735438) + H2O (WATER)
Not balanced or not checked.
Compounds:
- diphosphate (MNXM11; chebi:33019), HO7P2, charge -3, SMILES [H]OP(=O)([O-])OP(=O)([O-])[O-]
- CO2 (MNXM13; chebi:16526), CO2, charge 0, SMILES O=C=O
- oxidized Watasenia luciferin (MNXM3682; chebi:57935), C25H19N3O9S2, charge -2, SMILES O=C(CC1=CC=C(OS(=O)(=O)[O-])C=C1)NC1=NC=C(C2=CC=C(OS(=O)(=O)[O-])C=C2)N=C1CC1=CC=CC=C1
- hnu (MNXM517; chebi:30212)
- AMP (MNXM728294; chebi:456215), C10H12N5O7P, charge -2, SMILES NC1=NC=NC2=C1N=CN2[C@@H]1O[C@H](COP(=O)([O-])[O-])[C@@H](O)[C@H]1O
- ATP (MNXM3; chebi:30616), C10H12N5O13P3, charge -4, SMILES NC1=NC=NC2=C1N=CN2[C@@H]1O[C@H](COP(=O)([O-])OP(=O)([O-])OP(=O)([O-])[O-])[C@@H](O)[C@H]1O
- Watasenia luciferin (MNXM4131; chebi:58229), C26H19N3O9S2, charge -2, SMILES O=C1C(CC2=CC=C(OS(=O)(=O)[O-])C=C2)=NC2=C(CC3=CC=CC=C3)NC(C3=CC=C(OS(=O)(=O)[O-])C=C3)=CN12
- O2 (MNXM735438; chebi:15379), O2, charge 0, SMILES O=O
- H2O (WATER; mnx:WATER), H2O, charge 0, SMILES [H]O[H]
EC numbers: 1.13.12.8 (Watasenia-luciferin 2-monooxygenase)

The same reaction in each source database:
- MetaCyc WATASEMIA-LUCIFERIN-2-MONOOXYGENASE-RXN: dioxygen + coelenterazine disulfonate + ATP + H2O => ground-state coelenteramide disulfonate + CO2 + AMP + diphosphate + H+ + hν
